Transcriptional regulation mechanism of wheat varieties with different nitrogen use efficiencies in response to nitrogen deficiency stress
Transcriptional regulation mechanism of wheat varieties with different nitrogen use efficiencies in response to nitrogen deficiency stress. Hanxia Wang, et al. BMC Genomics. 2022;23:727. PMC9597979, F5

Nitrogen metabolism pathway analysis of the tested cultivars. A Nitrogen metabolism pathway in ZM366; B Nitrogen metabolism pathway in JD8; C Nitrogen metabolism pathway in hybrid cultivar. The green pattern indicating all the DEGs mapped to the step were down-regulated. The red pattern indicating all the DEGs mapped to the step were up-regulated. The blue indicating the DEGs mapped to this step were either up-regulated or down-regulated DEGs
